Organism: Mus musculus
Source: CellChatDB v2

Ligand -> receptor pairs (+ joins subunits):
Pros1 -> Axl (secreted signaling; PMID 29531161)
Pros1 -> Tyro3 (secreted signaling; PMID 30501104)
Pros1 -> Mertk (secreted signaling; PMID 34631419)

Ligand-side genes: Pros1 (Vitamin K-dependent protein S)
Receptor genes: Axl (Tyrosine-protein kinase receptor UFO); Mertk (Tyrosine-protein kinase Mer); Tyro3 (Tyrosine-protein kinase receptor TYRO3)

Signalling family: PROS signalling